A compound

## Properties
- Formula: C10H13N5O
- Exact mass: 219.1120
- Mol weight: 219.24

## Reactions
- UDP-glucose + this compound <=> UDP + O-beta-D-Glucopyranosyl-cis-zeatin (R07260, EC 2.4.1.215)
- cis-Zeatin riboside + H2O <=> this compound + D-Ribose (R08080)

## Pathways
- Zeatin biosynthesis (map00908)
- Biosynthesis of plant hormones (map01070)
- Metabolic pathways (map01100)
- Biosynthesis of secondary metabolites (map01110)

## Classification
- Secondary metabolites in pathway maps [br08011.html] > Biosynthetic pathways and modules of secondary metabolites

Name of this compound: cis-Zeatin
KEGG compound C15545
Also called: (Z)-2-Methyl-4-(1H-purin-6-ylamino)but-2-en-1-ol

## Cross-references
- PubChem: 17396537
- ChEBI: 46570
- KNApSAcK: C00007325
- PDB-CCD: ZEZ[PDBj]
- J-GLOBAL: J484.112C
